Benzenaminium, 4,4'-(3-oxo-1,5-pentanediyl)bis(N,N-dimethyl-N-2-propenyl-), Dibromide
Magallana hongkongensis, Comparative Toxicogenomics Database, MeSH D002093

Benzenaminium, 4,4'-(3-oxo-1,5-pentanediyl)bis(N,N-dimethyl-N-2-propenyl-), Dibromide results in decreased activity of protein:
- ACHE (PMID 23000449)
